# beta-carotene isomerase
KEGG ortholog K17911
Symbol: DWARF27
EC: 5.2.1.14

[Reactions catalysed]
- beta-Carotene <=> 9-cis-beta-Carotene (R10282)

[Pathways]
- Carotenoid biosynthesis (map00906)
- Biosynthesis of secondary metabolites (map01110)

[Functional classification]
- Enzymes > 5. Isomerases > 5.2  cis-trans-Isomerases > 5.2.1  cis-trans Isomerases (only sub-subclass identified to date) > 5.2.1.14  beta-carotene isomerase

[Genes in model organisms]
- Arabidopsis thaliana (thale cress): D27
- Oryza sativa japonica (Japanese rice): 107276001

[References]
- Alder A et al. The path from beta-carotene to carlactone, a strigolactone-like plant hormone. Science 335:1348-51 (2012) PMID:22422982
